Complex: TAH18-DRE2 complex
Organism: Saccharomyces cerevisiae S288C
Complex Portal accession: CPX-386
Also called: DRE2-TAH18 complex

Protein complex that supplies reducing equivalents to the early steps of the cytosolic Fe-S assembly (CIA) pathway and also functions in ribonucleotide reductase cluster assembly, potentially also supplying reducing equivalents to the di-iron cluster. Electrons from NADPH are transferred via FAD and FMN, the two flavin cofactors in TAH18, to the Fe-S cluster(s) in DRE2, which subsequently deliver the electrons to proteins in the CIA pathway and RNR2 (P09938).

Properties: The presence of the [4Fe-4S] iron-sulfur cluster on Dre2 is not conclusively proven.

Gene Ontology: iron-sulfur cluster assembly (GO:0016226); electron carrier activity (GO:0009055); cytosol (GO:0005829); CIA complex (GO:0097361); cellular response to oxidative stress (GO:0034599)

Components:
- Fe2S2 iron-sulfur cluster (CHEBI:49601)
- tetra-mu3-sulfido-tetrairon (CHEBI:49883)
- FAD(3-) (CHEBI:57692)
- FMN(3-) (CHEBI:58210)
- DRE2 (Fe-S cluster assembly protein DRE2, UniProt P36152)
- TAH18 (NADPH-dependent diflavin oxidoreductase 1, UniProt Q12181)

EC: 1.18.1
Evidence: physical interaction evidence used in manual assertion (ECO:0000353); intact:EBI-6346701
References: PMID 18625724, PMID 21902732